Reaction: a pseudouridine2604 in 23S rRNA = a uridine2604 in 23S rRNA
Mass and charge balanced.
Compounds:
- a pseudouridine2604 in 23S rRNA (MNXM9908; metacycM:23S-rRNA-pseudouridine2604), C9H10N2O12P2*2, charge -2, SMILES [*]OP(=O)([O-])OC[C@H]1O[C@@H](C2=CNC(=O)NC2=O)[C@H](O)[C@@H]1OP(=O)([O-])O[*]
- a uridine2604 in 23S rRNA (MNXM9912; metacycM:23S-rRNA-uridine2604), C9H10N2O12P2*2, charge -2, SMILES [*]OP(=O)([O-])OC[C@H]1O[C@@H](N2C=CC(=O)NC2=O)[C@H](O)[C@@H]1OP(=O)([O-])O[*]

The same reaction in each source database:
- MetaCyc: a uridine2604 in 23S rRNA => a pseudouridine2604 in 23S rRNA
- ModelSEED: 23S-rRNA-uridine2604 = 23S-rRNA-pseudouridine2604

Names: 23S rRNA-uridine2604 uracil mutase; 23S rRNA pseudouridine2604 synthase; RXN-11835.c; RluF; YjbC; 23S rRNA pseudouridine(2604) synthase
EC numbers: 5.4.99.21 (23S rRNA pseudouridine(2604) synthase)
Source identifiers: MetaCyc RXN-11835, ModelSEED rxn22175
MetaNetX MNXR117182
